Reaction: 2 S-adenosyl-L-homocysteine + 2 H(+) + theophylline = 2 S-adenosyl-L-methionine + xanthine
Mass and charge balanced.

The same reaction in each source database:
- KEGG: Xanthine + 2 S-Adenosyl-L-methionine <=> Theophylline + 2 S-Adenosyl-L-homocysteine
- ModelSEED: 2 S-Adenosyl-L-methionine + XAN = 2 S-Adenosyl-homocysteine + 2 H+ + Theophylline

Names: R08410

Source identifiers: KEGG R08410, ModelSEED rxn12060
MetaNetX MNXR111955
